Type: synthetic organic

Targets:
- Leucine aminopeptidase 3 (inhibitor, inhibition; pKi 9.2; bovine; PMID 8422382, 12801228)
- Leukotriene A4 hydrolase [LTA4H] (inhibitor, inhibition, non-selective; pKi 5.4; human; PMID 1846352)

Ligand: bestatin